SAG1 (SGD:S000003764)
Organism: Saccharomyces cerevisiae S288C
Type: Gene Ontology causal activity model

Annotated activities:
- SAG1 has cell adhesion molecule binding [PMID 2677666]
- SAG1 acts in agglutination involved in conjugation with cellular fusion [PMID 2673555]
Other statements:
- SAG1 (located in cell periphery) [PMID 26928762]
- SAG1 (located in fungal-type cell wall) [PMID 10383953]
- SAG1 (located in fungal-type vacuole) [PMID 26928762]